Curated chemical-gene interactions, Comparative Toxicogenomics Database
Organism: Macaca fascicularis

Interactions in context:
- CYP1A2 protein results in increased oxidation of the compound (PMID 9195021)

Compound: Phenacetin (MeSH D010615)
